Organism: Arabidopsis thaliana
Source: PlantGSEA

Genes (13):
GRP2 HEC3 HEC2 HEC1 BLH4 ARF6 ARF8 CLE17 BLH2 CLE1 BLH1 CLE5 NTT

Gene list: PORTION_OF_TRANSMITTING_TISSUE
PO:0020102 portion of transmitting tissue
Authors: TAIR workers
Collection: PO
